RHEA:12685: mycothione reductase

Enzyme classification: EC 1.8.1.15, mycothione reductase
Equation: 2 mycothiol + NADP(+) = mycothione + NADPH + H(+)
Left side:
- 2 x mycothiol: CHEBI:16768; formula C17H30N2O12S, charge 0; SMILES CC(=O)N[C@@H](CS)C(=O)N[C@H]1[C@@H](O[C@@H]2[C@H](O)[C@H](O)[C@@H](O)[C@H](O)[C@H]2O)O[C@H](CO)[C@@H](O)[C@@H]1O
- NADP(+) [NADP(3−)]: CHEBI:58349; formula C21H25N7O17P3, charge -3; SMILES NC(=O)c1ccc[n+]([C@@H]2O[C@H](COP(=O)([O-])OP(=O)([O-])OC[C@H]3O[C@@H](n4cnc5c(N)ncnc54)[C@H](OP(=O)([O-])[O-])[C@@H]3O)[C@@H](O)[C@H]2O)c1
Right side:
- mycothione: CHEBI:16086; formula C34H58N4O24S2, charge 0; SMILES CC(=O)N[C@@H](CSSC[C@H](NC(C)=O)C(=O)N[C@H]1[C@@H](O[C@@H]2[C@H](O)[C@H](O)[C@@H](O)[C@H](O)[C@H]2O)O[C@H](CO)[C@@H](O)[C@@H]1O)C(=O)N[C@H]1[C@@H](O[C@@H]2[C@H](O)[C@H](O)[C@@H](O)[C@H](O)[C@H]2O)O[C@H](CO)[C@@H](O)[C@@H]1O
- NADPH [NADPH(4−)]: CHEBI:57783; formula C21H26N7O17P3, charge -4; SMILES NC(=O)C1=CN([C@@H]2O[C@H](COP(=O)([O-])OP(=O)([O-])OC[C@H]3O[C@@H](n4cnc5c(N)ncnc54)[C@H](OP(=O)([O-])[O-])[C@@H]3O)[C@@H](O)[C@H]2O)C=CC1
- H(+) [hydron]: CHEBI:15378; formula H, charge 1; SMILES [H+]
Reaction SMILES (left to right): CC(=O)N[C@@H](CS)C(=O)N[C@H]1[C@@H](O[C@@H]2[C@H](O)[C@H](O)[C@@H](O)[C@H](O)[C@H]2O)O[C@H](CO)[C@@H](O)[C@@H]1O.CC(=O)N[C@@H](CS)C(=O)N[C@H]1[C@@H](O[C@@H]2[C@H](O)[C@H](O)[C@@H](O)[C@H](O)[C@H]2O)O[C@H](CO)[C@@H](O)[C@@H]1O.NC(=O)C1=CC=C[N+]([C@@H]2O[C@H](COP(=O)([O-])OP(=O)([O-])OC[C@H]3O[C@@H](N4C=NC5=C4N=CN=C5N)[C@H](OP(=O)([O-])[O-])[C@@H]3O)[C@@H](O)[C@H]2O)=C1>>CC(=O)N[C@@H](CSSC[C@H](NC(C)=O)C(=O)N[C@H]1[C@@H](O[C@@H]2[C@H](O)[C@H](O)[C@@H](O)[C@H](O)[C@H]2O)O[C@H](CO)[C@@H](O)[C@@H]1O)C(=O)N[C@H]1[C@@H](O[C@@H]2[C@H](O)[C@H](O)[C@@H](O)[C@H](O)[C@H]2O)O[C@H](CO)[C@@H](O)[C@@H]1O.NC(=O)C1=CN([C@@H]2O[C@H](COP(=O)([O-])OP(=O)([O-])OC[C@H]3O[C@@H](N4C=NC5=C4N=CN=C5N)[C@H](OP(=O)([O-])[O-])[C@@H]3O)[C@@H](O)[C@H]2O)C=CC1.[H+]
Status: approved, chemically balanced.
Cross-references: MetaCyc 1.8.1.15-RXN; KEGG R05716

Enzymes curated in Swiss-Prot (2 proteins, 2 organisms):
- Mycobacterium tuberculosis (strain ATCC 25618 / H37Rv): mtr, Mycothione reductase (P9WHH3; experimental; PMID:10512639)
- Mycobacterium tuberculosis (strain CDC 1551 / Oshkosh): mtr, Mycothione reductase (P9WHH2)

Literature: PMID:11318633, PMID:10512639
